Organism: Synechocystis sp. (strain ATCC 27184 / PCC 6803 / Kazusa)

Member: Glutathione hydrolase proenzyme, gene ggt (slr1269), UniProt P74181, EC 3.4.19.13, 2.3.2.2
  an N-terminal (5-L-glutamyl)-[peptide] + an alpha-amino acid = 5-L-glutamyl amino acid + an N-terminal L-alpha-aminoacyl-[peptide] [RHEA:23904]
  glutathione + H2O = L-cysteinylglycine + L-glutamate [RHEA:28807]
  an S-substituted glutathione + H2O = an S-substituted L-cysteinylglycine + L-glutamate [RHEA:59468]

Pathway: glutathione metabolism (sulfur metabolism) in Synechocystis sp. (strain ATCC 27184 / PCC 6803 / Kazusa).
